Calibrating the RT-cGAS-STING axis to drive cold-to-hot tumor transformation
Calibrating the RT-cGAS-STING axis to drive cold-to-hot tumor transformation: mechanistic foundations and translational strategies for combination with immunotherapy. Yi-Fan Kang, et al. Mol Cancer. 2026;25(NA). PMC13081392, F1

Calibrating the RT-cGAS-STING axis to drive cold-to-hot tumor transformation. A Initiation via genotoxic stress and negative regulators: Radiotherapy (RT) induces nuclear DNA damage (micronuclei formation) and mitochondrial DNA (mtDNA) leakage. cGAS sensing is tightly constrained by intrinsic inhibitory mechanisms, including nucleosome-mediated inactivation and apoptotic Caspase-3/7/9–mediated pathway cleavage. Pathway activation is governed by a strict dose-fractionation threshold: moderate fractionation (6-8 Gy × 3) bypasses TREX1-mediated DNA degradation, whereas ultra-high single doses (12-18 Gy) induce TREX1, attenuating the pathway. B Signal propagation: 2′3′-cGAMP functions as an immunotransmitter, spreading to bystander cells via transporters. Binding of cGAMP triggers STING translocation from the ER to ER-Golgi intermediate compartments. This recruits the TBK1/IRF3 complex to drive transcription of type I IFNs (IFN-β) and chemokines (CXCL9/10). C Dichotomous outcomes and spatial heterogeneity: (C1) Positive remodeling: Transient activation promotes dendritic cell (DC) maturation and vascular normalization (upregulating VCAM-1/ICAM-1). RT-induced neutrophil NETosis forms a barrier restricting circulating CD8⁺ T cell infiltration, rendering tumor clearance dependent on reinvigorated tissue-resident CD8⁺ T cells. (C2) Negative feedback: Sustained or dysregulated signaling activates STING checkpoints, including adaptive PD-L1 upregulation, myeloid skewing (MDSC/Treg enrichment), and tissue fibrosis. Translational levers (bottom right) summarize strategies-optimized dosing, precise sequencing (RT→STING→ICIs), targeted delivery, and regulator inhibition-to maximize synergy while mitigating toxicity. Created with Adobe Illustrator 2024

Text mining of the figure suggests these Homo sapiens genes: CGAS, TREX1, CXCL9, CXCL10, IRF3, TBK1, ICAM1, VCAM1, C2, ENPP1
